Organism: Homo sapiens
Location: Secreted
General function: Involved in cysteine-type endopeptidase inhibitor activity
Specific function: Promotes endocytosis, possesses opsonic properties and influences the mineral phase of bone. Shows affinity for calcium and barium ions
Domains: Cystatin (PF00031)

## Associated metabolites
Calcium

## Gene Ontology
Function: cysteine-type endopeptidase inhibitor activity; endopeptidase inhibitor activity; peptidase inhibitor activity; enzyme inhibitor activity; enzyme regulator activity

## References
PMID 19159218, PMID 14702039, PMID 15489334, PMID 18669648, PMID 19369195, PMID 18088087, PMID 12665801, PMID 16335952, PMID 14760718, PMID 16641997, PMID 18318008, PMID 16740002, PMID 19007248, PMID 19838169, PMID 12754519, PMID 19824718, PMID 3474608, PMID 9322749, PMID 11415520, PMID 3944104, PMID 9003486, PMID 6833285, PMID 2645941, PMID 2760061, PMID 11439093

Protein: Alpha-2-HS-glycoprotein (gene AHSG, UniProt P02765, HMDBP07684, locus 3q27); also called Alpha-2-HS-glycoprotein chain A, Alpha-2-HS-glycoprotein chain B, Alpha-2-Z-globulin, Ba-alpha-2-glycoprotein, Fetuin-A